Complex: DASH complex
Organism: Schizosaccharomyces pombe 972h-
Complex Portal accession: CPX-10081

Heterodecameric component of the kinetochore necessary for accurate chromosome segregation, supporting the dynamic attachment of mitotic chromosomes to the ends of shortening spindle microtubules. DASH forms closed rings around microtubules with a large gap between the DASH ring and the microtubule cylinder. A DASH-microtubule interface is believed to form, in which extensions from DASH rings reach across a gap between the ring and the microtubule and dock on the microtubule wall. DASH rings spontaneously oligomerize in the presence of microtubules of the mitotic spindle. DASH rings are processivity factors that allow kinetochores to translate along a single microtubule without dissociating. Each DASH ring may contain from 16-30 heterodecamers. The NDC80 complex (CPX-549) can simultaneously bind and bridge across two DASH complex rings through a tripartite interaction. This ensures a consistent spacing between rings. The complex may also may serve as a link between the kinetochore and the mitotic spindle. DASH is assembled and localized onto kinetochores specifically in mitosis.

Gene Ontology: spindle attachment to meiosis I kinetochore (GO:0051455); microtubule binding (GO:0008017); kinetochore (GO:0000776); DASH complex (GO:0042729); mitotic sister chromatid biorientation (GO:1990758)

Components:
- spc34 (DASH complex subunit spc34, UniProt O14285)
- duo1 (DASH complex subunit duo1, UniProt O74372)
- dad5 (DASH complex subunit DAD5, UniProt O94483)
- dad3 (DASH complex subunit dad3, UniProt P62505)
- dad1 (DASH complex subunit dad1, UniProt P87297)
- spc19 (DASH complex subunit spc19, UniProt Q50HP3)
- dad4 (DASH complex subunit dad4, UniProt Q50HP4)
- dam1 (DASH complex subunit dam1, UniProt Q9HDZ6)
- ask1 (DASH complex subunit ask1, UniProt Q9P6S5)
- dad2 (DASH complex subunit dad2, UniProt Q9UTG8)

Evidence: biological system reconstruction evidence based on inference from background scientific knowledge used in manual assertion (ECO:0005547)
References: PMID 16079914, PMID 17035632